A compound

## Properties
Formula: C10H12N2O3S
Exact mass: 240.0569
Mol weight: 240.28

This compound is Bentazone.
KEGG compound C10965

## Cross-references
CAS: 25057-89-0
PubChem: 13148
ChEBI: 3018
NIKKAJI: J1.875I
